Caption: The figure shows a simplified outline of some of the different pathways for utilizing carbohydrates or fatty acids for the generation of ATP. These catabolic pathways and the anabolic pathways that they feed are under extremely complex levels of control, which have been studied mainly in non-infectious organisms (). However, the unique metabolic strategies employed by infectious bacteria are becoming more appreciated as important aspects of bacterial pathogenesis (). *ATP generated by substrate level phosphorylation; **ATP generated by oxidative phosphorylation; Solid lines: Metabolic Pathway; Dashed lines: Substrates that feed into catabolic pathways and products generated by bacteria as a result of metabolism or required for metabolism; Dotted lines: Main energy yielding metabolites generated from pathways.Blue letters indicate specific points of importance for the energy-yielding metabolism of select pathogens listed below (see for summary):A. Pathogenic Streptococci (S. mutans, S. pyogenes, S. pneumoniae); B. Salmonella enterica serovar Typhimurium; C. Brucella abortus; D. Mycobacterium tuberculosis; E. Clostridium difficile; F. Enterohemorrhagic Escherichia coli (EHEC); G. Aggregatibacter actinomycetemcomitans; H. Listeria monocytogenes.
Paper: Bacterial metabolism shapes the host:pathogen interface. Karla D. Passalacqua, et al. Microbiol Spectr. ;4(3):10.1128/microbiolspec.VMBF-0027-2015. PMC4922512, F1
Pathway figure: Bacterial metabolism shapes the host:pathogen interface
